Curated chemical-gene interactions, Comparative Toxicogenomics Database
Organism: Homo sapiens

The compound results in increased activity of protein:
- BDKRB1 (PMID 11880373)

The compound results in decreased secretion of protein:
- EDN1 (PMID 19079593)

Interactions in context:
- the compound inhibits the reaction [Glucose results in increased expression of ACE protein] (PMID 16452552)
- the compound inhibits the reaction [Glucose results in increased expression of AGT protein] (PMID 16452552)
- the compound inhibits the reaction [Glucose results in increased expression of AGTR1 protein] (PMID 16452552)
- bradykinin, Lys-Leu(8)-desArg(9)- inhibits the reaction [the compound results in increased activity of BDKRB1 protein] (PMID 11880373)
- Zinc affects the reaction [the compound results in increased activity of BDKRB1 protein] (PMID 11880373)
- the compound inhibits the reaction [Glucose results in decreased secretion of INS protein] (PMID 16452552)
- SLC22A11 protein results in increased uptake of the compound (PMID 33007874)
- SLC22A8 protein results in increased uptake of the compound (PMID 33007874)
- verlukast inhibits the reaction [SLC22A8 protein results in increased uptake of the compound] (PMID 33007874)
- SLCO1B1 gene polymorphism affects the abundance of the compound (PMID 21665049)

Effects on cell and tissue processes:
- the compound results in decreased hexokinase activity, in Erythrocytes (PMID 28266800)
- the compound results in decreased regulation of blood pressure, in Blood Vessels (PMID 9829161)

Compound: Enalaprilat (MeSH D015773)
